MNXR100953: 4-amino-4-deoxy-L-arabinotransferase (LPS lipid A modification, periplasmic face of membrane))

Reaction: 4-Amino-4-deoxy-L-arabinose modified core oligosaccharide lipid A (G. metallireducens, variant 2) (MNXM147384) + Undecaprenyl phosphate (MNXM733031) = Heptosyl-glucosyl-heptosyl-heptosyl-kdo2-lipidA (glucosediamine) (MNXM147480) + Undecaprenyl phosphate-4-amino-4-deoxy-L-arabinose (MNXM90891)
Not balanced or not checked.
Compounds:
- 4-Amino-4-deoxy-L-arabinose modified core oligosaccharide lipid A (G. metallireducens, variant 2) (MNXM147384; biggM:gm2lipa)
- Undecaprenyl phosphate (MNXM733031; biggM:udcpp), C55H90O4P, charge -1, SMILES CC(C)=CCCC(C)=CCCC(C)=CCCC(C)=CCCC(C)=CCCC(C)=CCCC(C)=CCCC(C)=CCCC(C)=CCCC(C)=CCCC(C)=CCOP(=O)([O-])O
- Heptosyl-glucosyl-heptosyl-heptosyl-kdo2-lipidA (glucosediamine) (MNXM147480; biggM:hghhlipan)
- Undecaprenyl phosphate-4-amino-4-deoxy-L-arabinose (MNXM90891; biggM:uLa4n), C60H100NO7P, charge 0, SMILES CC(C)=CCCC(C)=CCCC(C)=CCCC(C)=CCCC(C)=CCCC(C)=CCCC(C)=CCCC(C)=CCCC(C)=CCCC(C)=CCCC(C)=CCOP(=O)([O-])OC1OCC([NH3+])C(O)C1O

The same reaction in each source database:
- BiGG LA4NTGM2pp (4-amino-4-deoxy-L-arabinotransferase (LPS lipid A modification, periplasmic face of membrane))): Undecaprenyl phosphate + 4-Amino-4-deoxy-L-arabinose modified core oligosaccharide lipid A (G. metallireducens, variant 2) = Undecaprenyl phosphate-4-amino-4-deoxy-L-arabinose + Heptosyl-glucosyl-heptosyl-heptosyl-kdo2-lipidA (glucosediamine)
